Ppp2r5d (MGI:MGI:2388481)
GO-CAM causal activity model. Organism: Mus musculus.

Annotated activities:
- Ppp2r5d acts causally upstream of or within positive regulation of neurotrophin TRK receptor signaling pathway [sequence orthology: PMID 19029245]
- Ppp2r5d acts causally upstream of or within positive regulation of neuron projection development [sequence orthology: PMID 19029245]
- Ppp2r5d acts causally upstream of or within regulation of protein phosphorylation [sequence orthology: PMID 19029245]
- Ppp2r5d acts causally upstream of or within positive regulation of transcription by RNA polymerase II [sequence orthology: PMID 19029245]
- Ppp2r5d acts causally upstream of or within cellular response to growth factor stimulus [sequence orthology: PMID 19029245]
- Ppp2r5d acts causally upstream of or within regulation of protein autophosphorylation [sequence orthology: PMID 19029245]
- Ppp2r5d has protein binding; input Ppp2ca; occurs in forebrain [physical interaction: PMID 19029245]
- Ppp2r5d has protein binding; input Ppp2ca; occurs in dorsal root ganglion [physical interaction: PMID 19029245]
- Ppp2r5d has protein binding; input Ppp2ca; occurs in spinal cord [physical interaction: PMID 19029245]
- Ppp2r5d has protein binding; input Ntrk1; occurs in forebrain [physical interaction: PMID 19029245]
- Ppp2r5d has protein binding; input Ntrk1; occurs in spinal cord [physical interaction: PMID 19029245]
- Ppp2r5d has protein binding; input Ntrk1; occurs in dorsal root ganglion [physical interaction: PMID 19029245]
- Ppp2r5d has protein phosphatase activator activity [direct assay: PMID 18496528]